MNXR203990: reaction in the MetaNetX namespace

Reaction: PMF (MNXM01) [side 1] + 3-Hydroxy Carbamazepine Glucuronide (MNXM1560274) [side 1] = PMF (MNXM01) [side 2] + 3-Hydroxy Carbamazepine Glucuronide (MNXM1560274) [side 2]
Mass and charge balanced. Transport between compartments.

The same reaction in each source database:
- VMH 3OH_CBZ_GLCt2: h [extracellular] + 3-Hydroxy Carbamazepine Glucuronide [extracellular] => h [cytosol] + 3-Hydroxy Carbamazepine Glucuronide [cytosol]
- VMH 3OH_CBZ_GLCt2pp: h [periplasm] + 3-Hydroxy Carbamazepine Glucuronide [periplasm] => h [cytosol] + 3-Hydroxy Carbamazepine Glucuronide [cytosol]
